Aminoacyl-tRNA biosynthesis in Rickettsia helvetica
Subsystem of Lesiczka2024 - Genome-scale metabolic model of Rickettsia helvetica (BioModels MODEL2404170002), a genome-scale metabolic model of Rickettsia helvetica. It holds 1 reaction and 2 genes.
The model assigns no subsystems; reactions are grouped by the KEGG pathway of their KEGG reaction, so a group may be only a fragment of its pathway.

reaction | equation | compartment | EC | gene rule | PMID
GLUTRS: Glutamyl-tRNA synthetase | ATP + L-Glutamate + TRNA (Glu) -> AMP + L-Glutamyl-tRNA(Glu) + Diphosphate | cytosol | 6.1.1.17, 6.1.1.24 | Ir9_Rh_00048 or Ir9_Rh_01047 | -

Genes: Ir9_Rh_00048, Ir9_Rh_01047